1-Acyl-sn-glycero-3-phosphoglycerol tetradec-7-enoyl (cpd15320) in ModelSEED biochemistry

formula C20H38O9P, charge -1, mass 453.0

BiGG 1agpg141

Formed in:
- H2O + Phosphatidylglycerol ditetradec-7-enoyl <=> H+ + tetradecenoate + 1-Acyl-sn-glycero-3-phosphoglycerol tetradec-7-enoyl (rxn09160, EC 3.1.1.4)
Consumed in:
- H2O + 1-Acyl-sn-glycero-3-phosphoglycerol tetradec-7-enoyl <=> H+ + Glycerophosphoglycerol + tetradecenoate (rxn08812, EC 3.1.1.5)